Complex: Potassium channel complex (KCNA2, KCNA3, KCNA4, KCNA6, KCNAB2)
Species: Bos taurus
Database: CORUM
Description: Voltage-dependent Shaker-related (Kv1) K+ channels are composed of transmembrane alpha subunits and peripheral Kv beta proteins. Subunits comprising a number of neuronal K+ channels from bovine brain cortex were deduced by immunoprecipitation and Western blotting, using antibodies specific for Kv1.X and Kv beta subtypes. Only a subset of the theoretically possible oligomers was detected, showing that the synthesis and/or assembly of these multisubunit K+ proteins is controlled to yield a limited variety of K+ channels. Several subpopulations were identified including a fully defined complex of Kv1.2/1.3/1.4/1.6 and Kv beta2, plus oligomers containing three or two assigned alpha subunits.
Synonyms: Kv1.2-Kv1.3-Kv1.4-Kv1.6-Kvb2 complex
Functions: potassium channel activity; potassium channel complex; potassium ion transmembrane transport; voltage-gated potassium channel complex
Cell line: bovine brain cortex
Purification: coimmunoprecipitation
Reference: PMID 9204863

Subunits (5):
- KCNA4 (potassium voltage-gated channel subfamily A member 4): Potassium voltage-gated channel subfamily A member 4
- KCNA2 (potassium voltage-gated channel subfamily A member 2): Potassium voltage-gated channel subfamily A member 2
- KCNA3 (potassium voltage-gated channel subfamily A member 3): Potassium voltage-gated channel subfamily A member 3
- KCNA6 (potassium voltage-gated channel subfamily A member 6): Potassium voltage-gated channel subfamily A member 6
- KCNAB2 (potassium voltage-gated channel subfamily A regulatory beta subunit 2): Voltage-gated potassium channel subunit beta-2
